Ca2+ and plant hormone signal pathway genes under different R: FR ratio in in P
Integrated phenotype, endogenous hormones and transcriptome analysis revealed the mechanism of response of Phoebe bournei seedlings to shade signals. Honghao Huo, et al. BMC Genomics. 2026;27(NA). PMC13085452, F8

Ca2+ and plant hormone signal pathway genes under different R: FR ratio in in P. bournei seedlings. Schematic diagram of Ca2+ and plant hormone (abscisic acid, jasmonic acid, salicylic acid, indoleacetic acid, zeatin and gibberellin) signal pathways and the related functions affected by R:FR. The detected DEGs annotated to the critical genes in the pathways are displayed in heatmaps presented as fold changes relative to controls. The four rows represent treatments exposed to radiation of R:FR at 9, 1.5, 0.8 and 0.2. Each line represents one gene annotated by KEGG to this family. The color gradient from yellow to dark blue indicates low to high relative gene expression. CAML, calmodulin; CML, calmodulin-like proteins; NOS, nitricoxide synthase; PYR/PYL, pyrabactin resistance 1. PP2C, type 2 C protein phosphatases. JAR1, jasmonate Resistance 1;NRP1, neuropilin-1 receptor; SAUR, small auxin up RNAs
